Causal activity model. Organism: Homo sapiens.

1. cytokine activity, enabled by IL36G [sequence similarity: GO_REF:0000024]
   input: IL36R [GO_REF:0000024]
   occurs in: extracellular region [GO_REF:0000024]
   part of: cytokine-mediated signaling pathway (part of defense response to Gram-negative bacterium) [GO_REF:0000024]
   directly positively regulates (+) step 2 (IL36R cytokine receptor activity) [sequence similarity: GO_REF:0000024]

2. cytokine receptor activity, enabled by IL36R [sequence similarity: GO_REF:0000024]
   input: MYD88 [GO_REF:0000024]
   occurs in: plasma membrane (part of conventional dendritic cell) [GO_REF:0000024]
   part of: cytokine-mediated signaling pathway (part of defense response to Gram-negative bacterium) [GO_REF:0000024]
   directly positively regulates (+) step 3 (MYD88 signaling adaptor activity) [sequence similarity: GO_REF:0000024]

3. signaling adaptor activity, enabled by MYD88 [sequence similarity: GO_REF:0000024]
   occurs in: cytosol (part of conventional dendritic cell) [GO_REF:0000024]
   part of: canonical NF-kappaB signal transduction (part of cytokine-mediated signaling pathway (part of defense response to Gram-negative bacterium)) [GO_REF:0000024]
   indirectly positively regulates (+) step 4 (RELA DNA-binding transcription factor activity, RNA polymerase II-specific) [sequence similarity: GO_REF:0000024]

4. DNA-binding transcription factor activity, RNA polymerase II-specific, enabled by RELA [sequence similarity: GO_REF:0000024]
   input: IL6 [GO_REF:0000024]
   occurs in: nucleus (part of conventional dendritic cell) [GO_REF:0000024]
   part of: positive regulation of interleukin-6 production (part of cytokine-mediated signaling pathway (part of defense response to Gram-negative bacterium)) [GO_REF:0000024]
   indirectly positively regulates (+) step 5 (IL6 cytokine activity) [sequence similarity: GO_REF:0000024]

5. cytokine activity, enabled by IL6 [sequence similarity: GO_REF:0000024]
   occurs in: extracellular region [GO_REF:0000024]
   part of: positive regulation of interleukin-22 production (part of cytokine-mediated signaling pathway (part of defense response to Gram-negative bacterium)) [GO_REF:0000024]
   is causally upstream of, positive effect (+) step 6 (IL22 cytokine activity) [sequence similarity: GO_REF:0000024]

6. cytokine activity, enabled by IL22 [sequence similarity: GO_REF:0000024]
   occurs in: extracellular region [GO_REF:0000024]
   part of: cytokine-mediated signaling pathway (part of defense response to Gram-negative bacterium) [GO_REF:0000024]

Gene products: IL22, IL36G, IL36R, IL6, MYD88, RELA

Model: IL-36R defense response to Gram-negative bacterium (Human)
Human model inferred by ISS (ECO:0000250, GO_REF:0000024) from mouse model gomodel:6a6ba88c00001800 "IL-36R defense response to Gram-negative bacterium (Mouse)"; with/from = mouse MGI orthologs. Created with GO AI HUB.